glycogenin glucosyltransferase
EC 2.4.1.186
Class: Transferases > Glycosyltransferases > Hexosyltransferases
Systematic name: UDP-alpha-D-glucose:glycogenin alpha-D-glucosyltransferase
Also called: glycogenin; priming glucosyltransferase; UDP-glucose:glycogenin glucosyltransferase

Reaction:
  UDP-alpha-D-glucose + glycogenin = UDP + alpha-D-glucosylglycogenin

Reactions in KEGG:
  UDP-glucose + Glycogenin <=> UDP + alpha-D-Glucosylglycogenin (R03681)

Substrates:
  UDP-alpha-D-glucose; glycogenin

Products:
  UDP; alpha-D-glucosylglycogenin

Comment:
  The first reaction of this enzyme is to catalyse its own glucosylation, normally at Tyr-194 of the protein if this group is free. When Tyr-194 is replaced by Thr or Phe, the enzyme's Mn2+-dependent self-glucosylation activity is lost but its intermolecular transglucosylation ability remains [7]. It continues to glucosylate an existing glucosyl group until a length of about 5--13 residues has been formed. Further lengthening of the glycogen chain is then carried out by EC 2.4.1.11, glycogen (starch) synthase. The enzyme is not highly specific for the donor, using UDP-xylose in addition to UDP-glucose (although not glucosylating or xylosylating a xylosyl group so added). It can also use CDP-glucose and TDP-glucose, but not ADP-glucose or GDP-glucose. Similarly it is not highly specific for the acceptor, using water (i.e. hydrolysing UDP-glucose) among others. Various forms of the enzyme exist, and different forms predominate in different organs. Thus primate liver contains glycogenin-2, of molecular mass 66 kDa, whereas the more widespread form is glycogenin-1, with a molecular mass of 38 kDa.

Orthologs:
  glycogenin (GYG1, GYG2, K00750): human GYG1, GYG2; budding yeast GLG2, GLG1

History:
  EC 2.4.1.186 created 1992 (EC 2.4.1.112 created 1984, incorporated 2007)

References:
  Krisman CR and Barengo R. A precursor of glycogen biosynthesis: alpha-1,4-glucan-protein. Eur J Biochem 52:117-23 (1975) PMID:809265
  Pitcher J et al. Identification of the 38-kDa subunit of rabbit skeletal muscle glycogen synthase as glycogenin. Eur J Biochem 169:497-502 (1987) PMID:3121316
  Pitcher J et al. Glycogenin is the priming glucosyltransferase required for the initiation of glycogen biogenesis in rabbit skeletal muscle. Eur J Biochem 176:391-5 (1988) PMID:2970965
  Kennedy LD et al. The biogenesis of rabbit-muscle glycogen. In: Berman MC, Opie LA (eds). Membranes and Muscle. Oxford: ICSU Press/IRL Press; 1985. p. 65-84.
  Rodriguez IR and Whelan WJ. A novel glycosyl-amino acid linkage: rabbit-muscle glycogen is covalently linked to a protein via tyrosine. Biochem Biophys Res Commun 132:829-36 (1985) PMID:4062948
  Lomako J et al. A self-glucosylating protein is the primer for rabbit muscle glycogen biosynthesis. FASEB J 2:3097-103 (1988) PMID:2973423
  Alonso MD et al. Catalytic activities of glycogenin additional to autocatalytic self-glucosylation. J Biol Chem 270:15315-9 (1995) PMID:7797519
  Alonso MD et al. A new look at the biogenesis of glycogen. FASEB J 9:1126-37 (1995) PMID:7672505
  Mu J and Roach PJ. Characterization of human glycogenin-2, a self-glucosylating initiator of liver glycogen metabolism. J Biol Chem 273:34850-6 (1998) PMID:9857012
  Gibbons BJ et al. Crystal structure of the autocatalytic initiator of glycogen biosynthesis, glycogenin. J Mol Biol 319:463-77 (2002) PMID:12051921
